Organism: Homo sapiens
Source: PhosphoSitePlus regulatory sites

Modified sites with a known effect (2):
- S12 phosphorylation: RPARKLPsLLLDPTE | function: molecular association, regulation | process: transcription, induced | other binding: DNA (disrupted) | note: response to DNA replication stress | PMID 23954429
- S52 phosphorylation: EDNVQYVsMRKALKV | function: molecular association, regulation | process: transcription, induced | other binding: DNA (disrupted) | note: response to DNA replication stress | PMID 23954429

Protein: E2F6 (E2F transcription factor 6)
Protein type: DNA-binding; Transcription factor
UniProt: O75461
